Stachyose biosynthesis

Organism: Oryza sativa
Source: Plant Reactome R-OSA-1119417; GO: stachyose biosynthetic process (GO:0033532)

stachyose biosynthesis
Developed by Gramene.org

Part of: Carbohydrate metabolism

Steps in order:

Step 1: Inositol 1-alpha-galactosyltransferase
Equation: myo-inositol + UDP-Gal → galactinol + UDP
Compartment: cytosol
Catalysed by: galactinol synthase, glycosyltransferase activity (EC 2.4)
galactinol synthase catalyzes the transfer of a galactosyl residue from UDP-galactose onto myo-inositol [UDP-galactose:myo-inositol (1-?-D) to form galactinol
Where:
  UDP-Gal = UDP-alpha-D-galactose(2-)
  galactinol = alpha-D-galactosyl-(1->3)-1D-myo-inositol
  galactinol synthase = any of galactinol synthase (LOC_Os03g20120) (Os03g0316200), stachyose synthase (LOC_Os07g48830) (LOC4344351)
PMID: 21824678
Next: step 3, step 2

Step 2: Galactinol--sucrose galactosyltransferase
Equation: galactinol + Suc → myo-inositol + raffinose
Compartment: cytosol
Catalysed by: raffinose synthase (LOC_OS01G07530.1) (RFS), galactinol-sucrose galactosyltransferase activity (EC 2.4.1.82)
Where:
  Suc = sucrose
Next: step 3

Step 3: stachyose synthase
Equation: galactinol + raffinose → myo-inositol + stachyose
Compartment: cytosol
Catalysed by: stachyose synthetase (LOC_Os07g10840) (Os07g0209100), hydrolase activity, hydrolyzing O-glycosyl compounds (EC 3.2.1)
stachyose synthase (galactinol:raffinose 6-galactosyltransferase) incorporates galactosyl unit to raffinose to form stachyose
PMID: 21824678

Members (4): LOC4344351, Os03g0316200, Os07g0209100, RFS